Events in order:
1. Molecular initiating event: Activation, LXR [molecular level]
2. Molecular initiating event: peroxisome proliferator activated receptor promoter demethylation [molecular level]
3. Key event: Up Regulation, CD36 [molecular level]
4. Key event: Activation, ChREBP [molecular level]
5. Key event: Activation, SREBP-1c [molecular level]
6. Key event: Activation, FAS [molecular level]
7. Key event: Activation, SCD-1 [molecular level]
8. Key event: Increase, Fatty acid influx [cellular level]
9. Key event: Synthesis, De Novo Fatty Acid (FA) [cellular level]
10. Key event: Accumulation, Triglyceride [cellular level]
11. Key event: Increase, Mitochondrial dysfunction [cellular level]
12. Adverse outcome: N/A, Liver Steatosis [organ level]

Causal links:
- Activation, LXR leads to Up Regulation, CD36 (adjacent)
- Activation, LXR leads to Activation, ChREBP (adjacent)
- Activation, LXR leads to Activation, SREBP-1c (adjacent)
- Activation, LXR leads to Activation, FAS (adjacent)
- Activation, LXR leads to Activation, SCD-1 (adjacent)
- peroxisome proliferator activated receptor promoter demethylation leads to Up Regulation, CD36 (adjacent, evidence moderate)
- Up Regulation, CD36 leads to Increase, Fatty acid influx (adjacent)
- Activation, SCD-1 leads to Synthesis, De Novo Fatty Acid (FA) (adjacent)
- Activation, ChREBP leads to Synthesis, De Novo Fatty Acid (FA) (adjacent)
- Activation, SREBP-1c leads to Synthesis, De Novo Fatty Acid (FA) (adjacent)
- Activation, FAS leads to Synthesis, De Novo Fatty Acid (FA) (adjacent)
- Synthesis, De Novo Fatty Acid (FA) leads to Accumulation, Triglyceride (adjacent)
- Increase, Fatty acid influx leads to Accumulation, Triglyceride (adjacent)
- Accumulation, Triglyceride leads to Increase, Mitochondrial dysfunction (adjacent)

Name: LXR activation leading to hepatic steatosis
Adverse outcome pathway 34, AOP-Wiki. Short name: LXR Activation to Liver Steatosis

Abstract:
Liver steatosis (fatty liver) is considered as one of the first manifestations of possible hepatotoxicity, however it is not regarded as an adverse effect per se and usually can be reversible. The importance of steatosis is highlighted from the fact that it is a prerequisite for the development of non-alcoholic fatty liver disease (NAFLD). NAFLD is a clinicopathological condition that comprises a wide spectrum of liver damage, ranging from steatosis alone to steatohepatitis, advanced fibrosis and cirrhosis. Non-alcoholic steatohepatitis (NASH) represents only a stage in the spectrum of NAFLD and is defined pathologically by the presence of steatosis together with necro-inflammatory activity. The clinical implications of NAFLD are derived mostly from its potential to progress to end-stage liver disease, whereas simple uncomplicated steatosis follows a relatively benign course in most patients. Steatosis is the output of the disturbance on the homeostasis of hepatic lipids which depends on the dynamic balance of several pathways including fatty acid (FA) uptake, de novo FA synthesis, β-oxidation, and very low-density lipoprotein (VLDL) secretion. It is characterized by the accumulation of lipid droplets (mainly triglycerides) in the hepatocytes. This AOP describes the linkage between hepatic steatosis triggered by nuclear receptors activation (PPAR gamma and LXR) through modulation of genes responsible for lipid homeostasis [the carbohydrate response element binding protein (ChREBP), the sterol response element binding protein 1c (SREBP-1c), the free fatty acid uptake transporter FAT/CD36, the fatty acid synthase (FAS), the stearoyl-CoA desaturase 1 (SCD1)] which subsequently leasds to in rease of de novo fatty acids/triglycerides synthesis and fat influx from the peripheral tissues to liver. The accumulation of lipid in the hepatocytes can cause cytoplasm displacement, nucleus distortion, mitochondrial toxicity and eventually necrosis and/or apoptosis. The progression of this condition can lead to tissue inflammation (steatohepatitis) and fibrosis with the involvement of other cells of the hepatic tissue like the Kupffer (inflammation) and the stellate (fibrosis) cells. This purely qualitative AOP description is plausible, the scientific data supporting the AOP are logic, coherent and consistent and there is temporal agreement between the individual KEs. Quantitative data on dose-response-relationships and temporal sequences between key events are still lacking; the provision of quantitative data will strengthen the weight of evidence and make the AOP applicable for chemical risk assessment purposes.

Evidence for chemical initiation (peroxisome proliferator activated receptor promoter demethylation):
1.1 Binding and activation of receptor
PPARγ ligands thiazolidinediones (Rosiglitazone, Pioglitazone, Troglitazone) (Lehmann et al. 1995), (Forman et al. 1995), (Willson et al. 2000).
Phthalates
MEHP (CAS 4376-20-9) directly binds to PPARγ (Lapinskas et al. 2005), (ToxCastTM Data)in vitro and in silico (Feige et al. 2007), (Rotman et al. 2008), (Kaya et al. 2006) and activates this receptor in transactivation assays (Maloney & Waxman 1999), (Hurst & Waxman 2003b), (Venkata et al. 2006), (ToxCastTM Data). In summary, there is experimental in vitro evidence for binding and transcriptional activation of PPARγ. DEHP (CAS 117-81-7) was not found to bind and activate PPARγ (Lapinskas et al. 2005), (Maloney & Waxman 1999). However recent studies show activation of PPARγ by DEHP(ToxCastTM Data), (Pereira-Fernandes et al. 2013). DEHP was also found to increase the levels of PPARγ in vitro (Lin et al. 2011). Notably, PPARγ is responsive to DEHP in vitro and is translocated to the nucleus (in primary Sertoli cells) (Dufour et al. 2003), (Bhattacharya et al. 2005).
Parabens
Butylparaben was not found to bind to the PPARγ (ToxCastTM Data), but activated the human PPARγ (ToxCastTM Data), (Pereira-Fernandes et al. 2013) and mPPARγ in reporter gene assay (Taxvig et al., 2012).
Phenols
Bisphenol A was not found to bind to the PPARγ (ToxCastTM Data), but activated the human PPARγ (ToxCastTM Data), (Pereira-Fernandes et al. 2013) but not mouse PPARγ (Taxvig et al., 2012) in reporter gene assay. BPA was also reported to increase PPARγ (mRNA) in ovarian granulosa cell line and human luteinized granulosa cells (Kwintkiewicz, Nishi, Yanase, & Giudice, 2010).
Organotin
Tributyltin (TBT) activates all three heterodimers of PPAR with RXR, primarily through its interaction with RXR (le Maire et al. 2009).
1.2 Activation of target genes
MEHP activation of endogenous PPARγ target genes was evidenced by the stimulation of PPARγ-dependent adipogenesis in the 3T3-L1 cell differentiation model (Hurst & Waxman, 2003).

Overall assessment:
Consider the following criteria (may include references to KE Relationship pages): 1. concordance of dose-response relationships; 2. temporal concordance among the key events and adverse effect; 3. strength, consistency, and specificity of association of adverse effect and initiating event; 4. biological plausibility, coherence, and consistency of the experimental evidence; 5. alternative mechanisms that logically present themselves and the extent to which they may distract from the postulated AOP. It should be noted that alternative mechanisms of action, if supported, require a separate AOP; 6. uncertainties, inconsistencies and data gaps.
Concordance of dose-response relationships
The existing studies do not provide dose-response curves. However it may be possible in some cases to construct curves from the given numerical data and to relate the dose response for LXR activation with the dose response for TG accumulation in vitro and in vivo in a second more quantitative iteration as the next step of this AOP development.
Temporal concordance among the key events and adverse outcome
According to the available information the sequence of the events is in strong agreement and consequently the presented MoA could be considered as qualitatively accurate.
Strength, consistency, and specificity of association of adverse outcome and initiating event
The scientific evidence is presented in Scientific Evidence in support of the MoA.
Biological plausibility, coherence, and consistency of the experimental evidence
The steatogenic effect of chemicals like LXR ligands is well established in the literature (Peet 1998, Schultz et al. 2000, Horton et al. 2002) and it is well correlated with the expression of the receptor (Moya et al. 2010) the binding to it. In addition it is believed that LXR acts as a cholesterol sensor. Consistent with this role, it has been proposed that LXR induces SREBP-1c in order to generate fatty acids needed for the formation of cholesterol esters, which buffer the free cholesterol concentration (Ferré & Foufelle 2007). Further analysis of the logic, coherence and consistency along with the experimental data has already been presented in Chapter Scientific Evidence in support of the MoA.
Alternative mechanism(s) that logically present themselves and the extent to which they may distract from the postulated AOP.
As already mentioned abovem there are many other possible MoAs of a chemical in the development of steatosis including MoAs involving the inhibition of β-oxidation, the inhibition of oxidative phosphorylation (leading to a decrease of ATP needed for β-oxidation) and the malfunction of the mechanisms of the excretion of TG from the cell. These pathways are not covered in the presented MoA as they are not directly linked with the activation of LXR. Furthermore, as already explained LXR is not the only receptor which has been identified to be involved in fatty acid metabolism and steatogenesis. Exogenous chemicals acting as ligands for any of the following Nuclear Receptors (AhR, PXR, PPARa, PPARγ and ER) may play a role in the development of steatosis (grey elements on the AOP flow diagram, Fig. 3). There also known interactions or cross-talk between the NRs. Examples of possible interactions are related with fact that LXR is also regulated by the PPARa, the FAT/36 up-regulation from the AhR, PXR and PPARγ, the inhibition of β-oxidation from PPARa and indirectly from the ER.
It may be possible from existing literature, or further experimental work to develop MoAs taking binding to each of these receptors as the molecular initiating event and describing the converging pathways leading to steatosis. In fact this work is in progress and indicated as the grey elements on the AOP flow diagram above.
The biology of LXR function has been studied using the high affinity synthetic ligands T0901317. According to the study of Mitro (2007), T0901317 binds and activates hPXR and hLXRβ with similar affinity, and can regulate multiple PXR target genes in human cells and mice (like CD36) with similar efficacy to established PXR ligands, but significantly greater potency (Mitro 2007). The author suggested that some of the effects observed with T0901317 such as the more deleterious increase in lipogenesis and hepatic lipid accumulation (in comparison to the LXR-selective GW3965) that have been ascribed to LXR activation maybe the result of simultaneous stimulation of PXR and LXR activity and that the assumption that T0901317 behaves as an LXR-selective agonist may have led to some inaccurate conclusions regarding the effects of LXR activation in vivo.
From the data of this study it is evident that SREBP-1c, FAS and SCD-1, which are LXR but not PXR regulated genes, were significantly up-regulated by T0901317. In contrast GW3965 up-regulates less effectively the SREBP-1c, marginally the SCD-1 and not at all the FAS despite the fact that it is considered as a selective LXR agonist (Mitro 2007). The CD36 gene is considered also as a liver specific target of LXR activation (Zhou 2008). However, in the study of Mitro (2007), GW3965 did not up-regulate CD36. These findings could be explained by the lower affinity of this synthetic LXR agonist (EC50 of 0.19 and 0.03 μM for hLXRα and hLXRβ) in relation to the T0901317 (EC50 of 0.02-0.05 μM for both isoforms). Interestingly and despite the low up-regulating activity, GW3965 increases FA and TG accumulation in rat and primary human hepatocytes (Kotokorpi et al. 2007). Based on this information, it could be possible that T0901317 binding on PXR could enhance its steatogenic activity with the proposed MoA still being plausible. This plausibility, however, is clearly related with quantitative aspects.
In conclusion, the MoA described can be considered very well supported by the available scientific evidence and it is biologically plausible.
Uncertainties, inconsistencies and data gaps
The information used for the development of the present pathway is based on in-vitro and in-vivo studies. In the in-vitro studies several cell lines have been used. The expression of the LXR, the SREBP-1c and other elements on these cell lines is a key factor for the plausibility of the pathway in human. According to the study from Moya et al 2010, LXR expression (as measured from mRNA using RT-PCR) in human hepatocytes, HepG2 and HeLa cells was approximately 70%, 70% and 50% in relation to the level of expression in human liver. In addition the expression of SREBP-1c was significantly down-regulated (to less than 25% of normal levels of expression in the liver) in all 3 cell lines. Consequently positive results in relation to fat accumulation after LXR activation from studies using these cell lines may under-estimate the magnitude of effect on human liver while negative results could be interpreted as inconclusive. The assessment of the relative expression of these receptors in other cell lines would be of great importance in order to evaluate the relevance of each in vitro study result.
In relation to the in vivo studies which have be made mainly (if not exclusively) in rodents the relevance for humans should be addressed. LXR expression is considered adequately conserved from rodents to humans. In addition it is well known that all the other elements of the pathway are present in human liver. A good example of this is that the well-defined pathogenic role of FAT/CD36 in hepatic steatosis in rodents is also confirmed by the up-regulation in humans of the FAT/CD36 in cases of NASH, NAFLD, insulin resistance, hyperinsulinaemia, HCV and morbidly obese patients (Zhu et al. 2011, Love-Gregory & Abmurad 2011, Miquilena-Colina et al. 2011, Bechmann et al. 2010). However, there is some speculation in relation to the extent that adverse side effects observed in rodents will occur in higher species, including humans. These speculations are raised due to the different behaviour of the LXR agonist GW3965 in in vitro systems which although markedly stimulating lipogenic gene expression in primary human hepatocytes leading to significant TG accumulation at all 3 dose levels after 48 hr, produced only a very modest increase in the triglyceride content in rat cells (Kotokorpi et al. 2007), demonstrating that the use of this rat cell line could underestimate the effect in humans. FA increase was reported in both cell lines.
Another interesting finding is that in humans, total CD36 deficiency is relatively common (3–5%) in persons of African and Asian descents (Su & Abmurad 2009). Consequently the presented MoA could be affected mainly quantitatively among humans of different origin.
Induction of lipogenic enzymes from the SREBP-1c is evidenced in adult mice but not during the fetal life indicating a different role of the SREBP-1c between these two stages (Liang et al. 2002). This finding gives a strong indication that the presented pathway may be altered in other than adult life stage.
Another finding is that of the study of Hu et al. 2005 according to which administration of T0901317 in PPAR-null mice promoted a dose-dependent increase in the rate of peroxisomal β-oxidation in the liver and in relation only to the LXRα. The author suggests that this induction may serve as a counter regulatory mechanism for responding to the hypertriglyceridemia and liver steatosis that is promoted by potent LXR agonists in vivo.
T090137 was shown to up-regulate hepatic expression and plasma activity of PLTP in mice in addition to angiopoietin-like protein 3 (Angptl3), playing a critical role in LXR-induced hypertriglyceridemia. However it should be noted that hypertriglyceridemic effect of LXR agonists is usually transient and limited to the first few days of the treatment likely due to enhanced VLDL-triglyceride hydrolysis resulting from increased expression of hepatic LPL (Baranowski 2008).
Some studies have demonstrated absence of triglyceride accumulation on SREBP-1c (-/-) mice suggesting that SREBP-1c is a crucial element of the present MoA (Liang et al. 2002, Schultz et al. 2000, Horton et al. 2002, Shimano et al. 1999). In another study in FAT/CD36 knockout mice the effect of LXR agonists on increasing hepatic and circulating levels of triglycerides and free fatty acids (FFAs) was largely abolished suggesting that intact expression and/or activation of FAT/CD36 is required for the steatotic effect of LXR agonists (Febbraio et al. 1999). These two findings together and considering that they are constant and not related with specific experimental conditions could lead one to the hypothesis that both SREBP-1c and CD36 are imperative elements for the cause of steatosis. This hypothesis could be further examined.
The present MoA could also be affected by factors related to the formation of steatosis such as trends in adipose tissue (AT) deposition, the total body fat, the visceral AT and the subcutaneous AT which vary among different life stages such as childhood, puberty and adolescence, between sexes and among humans of different origin (Staiano 2012).
Assessment of the quantitative understanding of the AOP
In the present study only qualitative assessment of the proposed MoA was performed. In the studies used there are numerical data mainly to support the expression and up-regulation of the different elements of the pathway. However, further analysis of these numerical data is suggested in following steps.
Interestingly, the existence of many network motifs along the pathways was noted during the analysis of the literature, e.g. the positive feed forward LXR up-regulation. This information could be used in the future for the quantitative interpretation of dose response curves and the development of quantitative prediction models of the adverse outcome following the activation of the LXR.

References:
Confidence in the AOP
Information from this section should be moved to the Key Event Relationship pages!
Elaborate on the domains of applicability listed in the summary section above. Specifically, provide the literature supporting, or excluding, certain domains.
How well characterised is the AOP?
Liver steatosis is a well understood adverse outcome. A great number of publications from in vitro, in vivo, mechanistic, clinical and epidemiological studies exist for the qualitative assessment of steatosis. However, the quantitative analysis of the role of a specific exogenous chemical in an adverse outcome in human is a very challenging task due to the involvement of a large number of inter-related factors following the MIE. In fact one chemical may bind to more than one receptor and consequently have different impacts either quantitatively or qualitatively on the downstream events.
How well are the initiating and other key events causally linked to the outcome?
LXR agonists such T0901317 have been shown to produce LXR activation, as well as triglyceride accumulation, which has been demonstrated in rodent (mouse and rat) and human liver cell lines in vitro. The same chemicals shown to be LXR agonists in the in vitro assays have shown triglyceride accumulation in the liver leading to steatosis in animals and humans through steps of the reported MoA.
What are the limitations in the evidence in support of the AOP?
Disagreement in the scientific evidence supporting the presented AOP was not found. In relation to data gaps in addition to lack of quantitative information as discussed above there is also lack of specific information in relation to the role of other target genes expressed after the LXR activation.
Is the AOP specific to certain tissues, life stages / age classes?
There is evidence of different levels of expression of CD36 in different ethnic groups which may be expected to alter the sensitivity to development of steatosis. There may also be differences in expression and role of the same proteins/enzymes in foetal life but this has not been fully elucidated. Further information can be found in the Chapter Uncertainties, inconsistencies and data gaps.
Are the initiating and key events expected to be conserved across taxa?
From the analysis of the available information from experimental studies using rodents the elements of the MoA appeared to be well conserved between mice and rats. Some concerns in relation to the relevance of the in vivo studies to human are raised mainly due to the different behaviour of the LXR agonist GW3965 which while stimulating lipogenic gene expression in human hepatocytes, causes only a slight increase in TGs in rats (Kotokorpi et al. 2007). Some more differences were also reported between hamsters and monkeys in relation to hypertriglyceridemia (Groot et al. 2005).
Scientific Evidence to Support AOP
Information from this section should be moved to the Key Event Relationship pages!
Detailed Description
Old format, potemtially to be migrated to table above and underlying articles
Events | Scientific Support | Strength of Evidence
LXR binding and activation (Molecular initiating event) receptor | [1] [2] [3] [4] [5] [6] [7] [8] [9] [10] [11] | Very Strong
Binding in the LXREs | [11] | Very Strong
Target genes transcription | [12] | Very Strong
Auto-regulation of the LXRa | [13] [14] [15] [16] | Very Strong
Increase in expression and activity of the carbohydrate response element-binding protein (ChREBP) | [17] [18] | Strong According to the study of Denechaud increase in the glucose flux in the cell is a prerequisite for ChREBP activation from T0901317 in mice
Increase in expression of the SREBP-1c from LXR | [19] [3] [20] [21] [22] | Very Strong However, there are many studies supporting a different behaviour between LXRα and LXRβ, suggesting that SREBP-1c up-regulation is only due to LXRα
Increase in expression of the SREBP-1c from the ChREBP | [23] | Well established
Induction of lipogenic enzymes from the SREBP-1c (FAS, ACC, GK) | [24] [25] [26] [27] [3] [28] [29] [30] [31] | Very Strong However there is evidence that this effect is not induced in the embryonic state indicating a different role of the SREBP-1c between embryonic and adult life (Liang et al. 2002). It is also suggested that for lipogenic genes, SREBP-1c acts together with ChREBP (Ishii et al. 2004).
Direct induction of the fatty acid synthase (FAS) | [3] [32] [33] | Very Strong
Direct induction of the stearoyl-CoA desaturase 1 (SCD1) | [34] [35] [3] [36] | Very Strong
Up-regulation of the free fatty acid uptake transporter FAT/CD36 | [37] [38] [39] [40] [41] [42] | Very Strong
De novo fatty acids and triglyceride synthesis | [43] | Very Strong
Fat influx from the peripheral tissues | [11] [44] [45] | Very Strong
Steatosis | [45] [46] | Very Strong
Cite error: <ref> tags exist, but no <references/> tag was found